AMP biosynthesis via salvage pathway in Clostridium perfringens (strain ATCC 13124 / DSM 756 / JCM 1290 / NCIMB 6125 / NCTC 8237 / Type A)

Class: Purine metabolism

Sub-pathway: AMP from ADP
Step 1 of 1: Adenylate kinase, gene adk (CPF_2693), UniProt Q0TMR7, EC 2.7.4.3
  AMP + ATP = 2 ADP [RHEA:12973]
  Location: Cytoplasm
  Evidence for the pathway: by sequence model

Sub-pathway: AMP from adenine
Step 1 of 1: Adenine phosphoribosyltransferase, gene apt (CPF_2194), UniProt Q0TP22, EC 2.4.2.7
  AMP + diphosphate = 5-phospho-alpha-D-ribose 1-diphosphate + adenine [RHEA:16609]
  Location: Cytoplasm
  Function: Catalyzes a salvage reaction resulting in the formation of AMP, that is energically less costly than de novo synthesis.
  Evidence for the pathway: by sequence model
